# Rad and Gem related GTP binding protein 2
KEGG ortholog K07848
Symbol: REM2

Functional classification:
- KEGG Orthology (KO) > Brite Hierarchies > Protein families: signaling and cellular processes > GTP-binding proteins
- GTP-binding proteins > Small (monomeric) G-proteins > Ras Family > Rad/Gem/Kir [OT]

Genes in model organisms:
- Homo sapiens (human): REM2
- Mus musculus (house mouse): Rem2
- Rattus norvegicus (rat): Rem2
- Danio rerio (zebrafish): rem2

References:
- Chen H et al. Expression of Rem2, an RGK family small GTPase, reduces N-type calcium current without affecting channel surface density. J Neurosci 25:9762-72 (2005) doi:10.1523/JNEUROSCI.3111-05.2005
